1 reaction in ModelSEED biochemistry, ordered through shared intermediates.

1. rxn01275 | ATP:D-Gluconate 6-phosphotransferase | ATP + GLCN <=> ADP + H+ + 6-Phospho-D-gluconate | EC 2.7.1.12; dG'0 -3.6 +/- 1.5 kcal/mol (dGPredictor)

These steps belong to the MetaCyc pathway D-gluconate degradation.
Classes: Sorbitol Biosynthesis; Sugar Alcohol Biosynthesis; Sugar Acid Degradation; Sugar Derivative Biosynthesis; Sugar Derivative Degradation; Carboxylate Degradation; Secondary Metabolite Degradation; Degradation/Utilization/Assimilation; Secondary Metabolite Biosynthesis
Contained in: sorbitol biosynthesis II; L-idonate degradation; ketogluconate metabolism